EC 4.2.3.124: 2-deoxy-scyllo-inosose synthase (BRENDA) (part 1 of 2)
Reaction: D-glucose 6-phosphate = 2-deoxy-L-scyllo-inosose + phosphate
Class: Lyases > Carbon-oxygen lyases > Acting on phosphates
Synonyms: AlloH, btrC, BtrC2, DOI synthase, DOIS, KanA, kanC, neoC, tbmA
KEGG pathways: Biosynthesis of secondary metabolites
MetaCyc pathways: hygromycin B biosynthesis; kanamycin biosynthesis; paromamine biosynthesis I; paromamine biosynthesis II

Protein in Niallia circulans: btrC (Q9S5E2) (gene btrC) [Nango 2005, Huang 2005, Hirayama 2007, Kogure 2007, Nango 2004, Nango 2008]; btrC (Q9S5E2) [Iwase 1998, Nango 2003, Watanabe 2018, Lim 2018]; btrC (Q9S5E2) (genes btrC and btrC2, the latter encoding the 20 kDa enzyme subunit) [Tamegai 2002]; btrC (Q9S5E2) (genes btrC and btrC2) [Tamegai 2010]; btrC (Q9S5E2) (gene btrC, a butirosin producing strain) [Kudo 1997, Kudo 1999a]; btrC (Q9S5E2) (a butirosin producing strain) [Kudo 1999b]
Reaction and mechanism in Niallia circulans: D-glucose 6-phosphate = 2-deoxy-L-scyllo-inosose + phosphate (DOIS catalyzes the multi-step and direct cyclization reaction of G-6-P consisting five crucial transformations, which include the initial NAD+-dependent dehydrogenation at C-4, the elimination of a phosphate from C-5 and C-6, the hydride comeback to C-4 to form a cyclic enol ether, and the finial aldol-type intramolecular condensation between C-6 and C-1) [Huang 2005]; D-glucose 6-phosphate = 2-deoxy-L-scyllo-inosose + phosphate (the reaction mechanism includes oxidation of C-4, beta-elimination of phosphate, reduction of C-4, ring opening, and intramolecular aldol cyclization. Completely conserved E243 of BtrC is catalytically involved in the phosphate elimination step) [Hirayama 2007]; D-glucose 6-phosphate = 2-deoxy-L-scyllo-inosose + phosphate (catalyric reaction mechanism and substrate specificity, overview) [Iwase 1998]; D-glucose 6-phosphate = 2-deoxy-L-scyllo-inosose + phosphate (reaction and stereochemical mechanisms, overview) [Nango 2003]; D-glucose 6-phosphate = 2-deoxy-L-scyllo-inosose + phosphate reaction mechanism, overview [Kudo 1997]; D-glucose 6-phosphate = 2-deoxy-L-scyllo-inosose + phosphate (reaction mechanism, overview) [Kudo 1999a, Nango 2004]; D-glucose 6-phosphate = 2-deoxy-L-scyllo-inosose + phosphate (reaction mechanism of the multistep reaction, stereochemistry of the phosphate elimination reaction, proceeding through syn-elimination assisted by Glu 243, and the cyclization, an aldol condensation that proceeds via a boat conformation, overview) [Nango 2008]
Natural substrates and products in Niallia circulans: D-glucose 6-phosphate -> 2-deoxy-L-scyllo-inosose + phosphate (the enzyme converts ubiquitous D-glucose 6-phosphate into the specific carbocycle, 2-deoxy-scyllo-inosose with an aid of NAD+-NADH recycling) [Huang 2005]; D-glucose 6-phosphate -> 2-deoxy-L-scyllo-inosose + phosphate [Hirayama 2007, Tamegai 2002, Tamegai 2010, Nango 2003, Kogure 2007, Nango 2004, Watanabe 2018, Lim 2018]; D-glucose 6-phosphate -> 2-deoxy-L-scyllo-inosose + phosphate (carbocycle formation) [Iwase 1998]; the hydroxy group at C-4 is essential for enzyme activity, while the hydroxy groups at C-2 and C-3 are significant for efficial transformation of natural glucose 6-phosphate, but not essential for the reaction catalysis at the active site of enzyme, no activity with 4-deoxy-glucose 6-phosphate, substrate specificity, overview [Iwase 1998]; D-glucose 6-phosphate; comment, then products: intramolecular carbocyclization, mechanism, overview 2-deoxy-L-scyllo-inosose + phosphate [Kudo 1997]; D-glucose 6-phosphate -> 2-deoxy-L-scyllo-inosose + phosphate (intramolecular carbocyclization, multistep process) [Kudo 1999a]; D-glucose 6-phosphate -> 2-deoxy-L-scyllo-inosose + phosphate (intramolecular carbocyclization) [Kudo 1999b]; D-glucose 6-phosphate -> 2-deoxy-L-scyllo-inosose + phosphate (multistep reaction) [Nango 2008]
Substrates and products in Niallia circulans: 2-deoxy-D-glucose 6-phosphate -> 2,5-dideoxy-L-scyllo-inosose + phosphate (low activity) [Huang 2005, Iwase 1998]; 3-deoxy-D-glucose 6-phosphate -> 2,4-dideoxy-L-scyllo-inosose + phosphate (low activity) [Huang 2005, Iwase 1998]; D-glucose 6-phosphate -> 2-deoxy-L-scyllo-inosose + phosphate (pro-R stereospecific hydride transfer by NAD+-catalyzed 2-deoxy-scyllo-inosose synthase) [Huang 2005]; specific hydrogen-bond accepting and donating interactions between the hydroxy groups at C-2 and C-3 of the substrate and the enzyme are responsible for the recognition [Huang 2005]; substrate specificity of 2-deoxy-scyllo-inosose synthase towards deoxyglucose 6-phosphates and proposed mechanism [Iwase 1998]; D-glucose 6-phosphate -> 2-deoxy-L-scyllo-inosose + phosphate (cyclization stereochemistry, overview) [Nango 2003]; D-glucose 6-phosphate intramolecular carbocyclization, mechanism, overview; products: 2-deoxy-L-scyllo-inosose + phosphate [Kudo 1997]; D-glucose 6-phosphate intramolecular carbocyclization, hydride abstraction and returning appeared to take place within the same glucose molecule; products: 2-deoxy-L-scyllo-inosose + phosphate product identification by GC-MS analysis [Kudo 1997]
Cofactors in Niallia circulans: NAD+ (required) [Huang 2005, Hirayama 2007, Iwase 1998, Tamegai 2010, Nango 2004]; NAD+ [Tamegai 2002]; NAD+ essential for activity [Kudo 1997]; NAD+ (required, cycling via NADH in the multistep reaction process from D-glucose 6-phosphate to 2-deoxy-L-scyllo-inosose, overview) [Kudo 1999a]; NAD+ (essential for activity, not only used for the enzyme reaction but also stabilizing DOI synthase) [Kudo 1999b]; NAD+ (required, binding strutcure in presence of inhibitor carbaglucose 6-phosphate) [Nango 2008]
Metals and ions in Niallia circulans: Co2+ (required) [Huang 2005, Hirayama 2007, Iwase 1998, Tamegai 2010, Nango 2004, Nango 2008]; Co2+ [Tamegai 2002]; Co2+ required [Kudo 1997]; Co2+ (specifically required) [Kudo 1999a]; the enzyme is not affected by Mg2+, Ca2+, Mn2+, and Fe2+ [Kudo 1999a]; Ca2+ (only slightly activating, cannot substitute for Co2+) [Kudo 1999b]; Co2+ (essential for activity, not only used for the enzyme reaction but also stabilizing DOI synthase) [Kudo 1999b]; Mg2+ (only slightly activating, cannot substitute for Co2+) [Kudo 1999b]; Mn2+ (only slightly activating, cannot substitute for Co2+) [Kudo 1999b]
Inhibitors (-) in Niallia circulans: D-glucose 6-homophosphonate (competitive inhibition versus D-glucose 6-phosphate) [Huang 2005]; D-glucose 6-phosphonate (competitive inhibition versus D-glucose 6-phosphate, hydride transfer from 6-phosphonate to NAD+) [Huang 2005]; glucose-6-phosphonate [Hirayama 2007]; Cu2+ [Kudo 1999a]; EDTA (complete inhibition) [Kudo 1999a, Kudo 1999b]; Ni2+ [Kudo 1999a, Kudo 1999b]; Zn2+ [Kudo 1999a]; Cu2+ (complete inhibition) [Kudo 1999b]; Fe2+ [Kudo 1999b]; Zn2+ (complete inhibition) [Kudo 1999b]; DL-carbaglucose 6-phosphate (a mechanism-based irreversible inhibitor, synthesis, overview. The alpha,beta-unsaturated intermediate traps a specific nucleophilic group in the active site through the Michael-type 1,4-addition. The covalently modified amino acid residue is Lys141) [Nango 2004]; carbaglucose-6-phosphate (a substrate analogue inhibitor, binding structure, overview. The inhibitor coordinates a cobalt ion in the active site) [Nango 2008]
Ki in Niallia circulans: 0.224 mM for DL-carbaglucose 6-phosphate (pH 7.7, 46°C) [Nango 2004]
IC50 in Niallia circulans: 1.3 mM for D-glucose 6-phosphonate (pH 7.7, 46°C) [Huang 2005]; 2.8 mM for D-glucose 6-homophosphonate (pH 7.7, 46°C) [Huang 2005]
KM in Niallia circulans: 0.21 mM for D-glucose 6-phosphate (pH 7.7, 46°C) [Huang 2005]; steady state and pre-steady state kinetic analysis, overview [Hirayama 2007]; 0.11 mM for D-glucose 6-phosphate (pH 7.7, 37°C, recombinant mutant E243Q) [Hirayama 2007]; 0.23 mM for D-glucose 6-phosphate (pH 7.7, 37°C, recombinant wild-type enzyme) [Hirayama 2007]; 20 mM for D-glucose 6-phosphate (above, pH 7.7, 37°C, recombinant mutant K141Q) [Hirayama 2007]; 0.017 mM for D-glucose 6-phosphate (pH 7.7, 35°C, native enzyme) [Tamegai 2002]; 0.23 mM for D-glucose 6-phosphate (pH 7.7, 35°C, recombinant wild-type enzyme, BtrC) [Tamegai 2002]; 0.42 mM for D-glucose 6-phosphate (pH 7.7, 35°C, recombinant wild-type enzyme, BtrC + BtrC2) [Tamegai 2002]; 0.21 mM for D-glucose 6-phosphate (pH 7.7, 46°C, recombinant enzyme) [Kudo 1999a]; 0.9 mM for D-glucose 6-phosphate (pH 7.7, 46°C) [Kudo 1999b]
kcat in Niallia circulans: 0.007 s-1 for D-glucose 6-phosphate (below, pH 7.7, 37°C, recombinant mutant K141Q) [Hirayama 2007]; 0.017 s-1 for D-glucose 6-phosphate (pH 7.7, 37°C, recombinant mutant E243Q) [Hirayama 2007]; 0.41 s-1 for D-glucose 6-phosphate (pH 7.7, 37°C, recombinant wild-type enzyme) [Hirayama 2007]; 0.073 s-1 for D-glucose 6-phosphate (pH 7.7, 35°C, native enzyme) [Tamegai 2002]; 0.44 s-1 for D-glucose 6-phosphate (pH 7.7, 35°C, recombinant wild-type enzyme, BtrC + BtrC2) [Tamegai 2002]; 1 s-1 for D-glucose 6-phosphate (pH 7.7, 35°C, recombinant wild-type enzyme, BtrC) [Tamegai 2002]; 1 s-1 for D-glucose 6-phosphate (pH 7.7, 46°C, recombinant enzyme) [Kudo 1999a]; 0.073 s-1 for D-glucose 6-phosphate (pH 7.7, 46°C) [Kudo 1999b]
kcat/KM in Niallia circulans: 0.00035 mM-1 s-1 for D-glucose 6-phosphate (pH 7.7, 37°C, recombinant mutant K141Q) [Hirayama 2007]; 0.15 mM-1 s-1 for D-glucose 6-phosphate (pH 7.7, 37°C, recombinant mutant E243Q) [Hirayama 2007]; 2.4 mM-1 s-1 for D-glucose 6-phosphate (pH 7.7, 37°C, recombinant wild-type enzyme) [Hirayama 2007]; 4.76 mM-1 s-1 for D-glucose 6-phosphate (pH 7.7, 46°C, recombinant enzyme) [Kudo 1999a]; 0.081 mM-1 s-1 for D-glucose 6-phosphate (pH 7.7, 46°C) [Kudo 1999b]
Specific activity in Niallia circulans: 1.1 µmol/min/mg (purified recombinant BtrC, pH 7.7, 46°C) [Kudo 1999a]; 18.1 µmol/min/mg (purified enzyme, pH 7.7, 46°C) [Kudo 1999b]
Function in Niallia circulans: metabolism (key enzyme in the biosynthesis of 2-deoxystreptamine-containing aminoglycoside antibiotics. Multistep cyclization of D-glucose-6-phosphate into the six-membered carbocycle 2-deoxy-L-scyllo-inosose is the first step of 2-deoxystreptamine biosynthesis) [Nango 2005]; evolution (2-deoxy-scyllo-inosose synthase, i.e. DOIS or BtrC, clearly belongs to the family of dehydroquinate synthase, DHQS) [Huang 2005]; metabolism (key enzyme in the biosynthesis of 2-deoxystreptamine-containing aminocyclitol antibiotics) [Huang 2005]; the characteristic glutamate residue E243 of DOI synthase is a key determinant to distinguish the reaction mechanism between DOI synthase and dehydroquinate, DHQ, synthase as well as primary sequence, Substrate recognition models of DOI synthase and DHQ synthase, overview [Hirayama 2007]; physiological function (2-deoxy-scyllo-inosose synthase is involved in the biosynthesis of 2-deoxystreptamine-containing aminoglycoside antibiotics and catalyzes the carbocyclic formation from D-glucose 6-phosphate into 2-deoxy-scyllo-inosose) [Hirayama 2007]; metabolism (2-deoxy-scyllo-inosose synthase is the starter enzyme for 2-deoxystreptamine biosynthesis. 2-Deoxystreptamine is the aglycon of clinically important aminocyclitol antibiotics) [Iwase 1998]; malfunction (disruption of gene btrC2 reduces the growth rate and antibiotics production, the growth rate is restored by addition of NH4Cl, both by addition of yeast extract) [Tamegai 2002]; metabolism (key enzyme in the biosynthesis of 2-deoxytstreptamine. The function od BtrC2 in biosynthesis of butirosin is indirect. BtrC2 is involved in secondary as well as primary metabolism probably playing a role in stabilizing and regulating DOI synthase) [Tamegai 2002]; physiological function (the role of the 20 kDa non-catalytic protein BtrC2, associated with the DOI synthase, in butirosin biosynthesis is to stabilize the synthase by complexing as heterodimer with BtrC allowing the stable production of butirosin for long periods. BtrC2 is also involved in the biosynthesis of vitamin B6 in primary metabolism) [Tamegai 2010]; evolution (evolutionary relationship between dehydroquinate synthase and 2-deoxy-scyllo-inosose synthase, overview) [Nango 2003]; metabolism (DOI synthase is the key starter enzyme of 2-deoxystreptamine biosynthesis) [Nango 2003]; physiological function the enzyme is crucial in the carbocyclization reaction as part of the biosynthesis of 2-deoxystreptamine-containing aminoglycoside antibiotics. The DOI synthase catalyzes the intramolecular carbocyclization of D-glucose 6-phosphate into the first non-aminogenous cyclitol 2-deoxy-L-scyllo-inosose, DOI [Kudo 1997]
Function in Niallia circulans: metabolism (the enzyme is involved in the biosynthesis of another major group of classical aminocyclitol antibiotics which contain the 2-deoxystreptamine, DOS, moiety such as neomycin, kanamycin, tobramycin, gentamicin, sisomicin, butirosin, or ribostamycin) [Kudo 1999a, Kudo 1999b]; physiological function (the DOI synthase reaction is a crucial starter step for the biosynthetic pathway of DOS-containing aminocyclitol antibiotics. The DOI synthase catalyzes the intramolecular carbocyclization of D-glucose 6-phosphate into the first non-aminogenous cyclitol 2-deoxy-L-scyllo-inosose, DOI) [Kudo 1999a]; while the reaction mechanisms are quite similar, 2-deoxy-scyllo-inosose synthase is distinct from 3-dehydroquinate synthase, EC 4.2.3.4, in the shikimate pathway, with respect to the quaternary structure, metal ion requirement, and the kinetic parameters [Kudo 1999b]; physiological function (the enzyme is crucial in the carbocyclization reaction as part of the biosynthesis of 2-deoxystreptamine-containing aminoglycoside antibiotics. The DOI synthase catalyzes the intramolecular carbocyclization of D-glucose 6-phosphate into the first non-aminogenous cyclitol 2-deoxy-L-scyllo-inosose, DOI) [Kudo 1999b]; metabolism (2-deoxy-scyllo-inosose synthase, DOIS, is a key enzyme in the biosynthesis of 2-deoxystreptamine-containing aminocyclitol antibiotics) [Kogure 2007]; metabolism (key enzyme in the biosynthesis of clinically important aminoglycoside antibiotics is 2-deoxy-scyllo-inosose synthase, which catalyzes carbocycle formation from D-glucose 6-phosphate to 2-deoxy-scyllo-inosose through a multistep reaction) [Nango 2008]; active site structure is located between the N-terminal and C-terminal domains. Two subunits exist as a dimer in the asymmetric unit. The two active sites of the dimer are different. One contains a dephosphorylated compound derived from the inhibitor and the other includes the inhibitor without change. Comparison of active site between the native and complex BtrC, overview [Nango 2008]; physiological function (DOI synthase (DOIS) is responsible for the formation of DOI from D-glucose-6-phosphate in the biosynthesis of 2-deoxystreptamine-containing aminoglycoside antibiotics such as neomycin and butirosin) [Watanabe 2018]; physiological function (2-deoxy-scyllo-inosose (DOI) synthase, which uses glucose-6-phosphate as a substrate for DOI biosynthesis, is indispensably involved in the initial stage of the biosynthesis of 2-deoxystreptamine-containing aminoglycoside antibiotics including butirosin, gentamicin, kanamycin, and tobramycin) [Lim 2018]
Expression in Niallia circulans: down-regulated (BtrC expression is highly reduced by supplementation with 0.01 mg/ml pyridoxal) [Tamegai 2010]
Source tissue in Niallia circulans: a butirosin producer culture [Tamegai 2002]
Variants in Niallia circulans: E243Q (site-directed mutagenesis, the mutant shows reduced activity compared to the wild-type enzyme) [Hirayama 2007]; K141Q (site-directed mutagenesis, the mutant shows highly reduced activity compared to the wild-type enzyme) [Hirayama 2007]; disruption of gene btrC2 by insertion of a tetracycline resistance cassette [Tamegai 2002]; complementation of a btrC2 disruption mutant by expression of wild-type btrC2 from plasmid pHB201 in Bacillus circulans [Tamegai 2010]; introduction of DOIS gene btrC from Bacillus circulans and disruption of genes for phosphoglucose isomerase, D-glucose 6-phosphate dehydrogenase, and phosphoglucomutase, pgi, zwf and pgm, respectively, in Escherichia coli strain GI724. While GI724DELTAP/pGA-btrC and GI724DELTAPP/pGA-btrC possess functional Zwf and thus can catabolize glucose via the pentose phosphate pathway, glucose catabolism is completely inhibited in GI724DELTAPZ/pGA-btrC and GI724DELTAPZP/pGA-btrC due to the deletion of both pgi and zwf genes [Kogure 2007]; transgenic production of 2-deoxy-scyllo-inosose (DOI) in cyanobacterium Synechococcus elongatus strain PCC 7942, production of 400 mg/l of DOI without using an external carbon source, method overview [Watanabe 2018]; construction of several metabolically engineered recombinant strains of Bacillus subtilis, and comparison of the DOI titer produced by the recombinants that express a heterologous DOI synthase. The expression of a natural btrC gene, encoding DOI synthase in butirosin-producing Bacillus circulans, in the heterologous host Bacillus subtilis strain 168-BSDOI-2 generates approximately 2.3 g/l 2-deoxy-scyllo-inosose (DOI), fed-batch fermentation, UPLC-ESI-MS/MS analysis of DOI production [Lim 2018]
Subunits in Niallia circulans: heterodimer (1 * 40000, catalytic BtrC, + 1 * 20000, noncatalytic BtrC2, SDS-PAGE) [Tamegai 2010]; heterodimer (1 * 42000, BtrC, + 1 * 23000, BtrC2, recombinant enzyme, SDS-PAGE, 1 * 40746, BtrC, sequence calculation) [Kudo 1999a]; heterodimer (1 * 42000 + 1 * 23000, SDS-PAGE) [Kudo 1999b]; x * 40608, mass spectrometry, x * 40768, DL-carbaglucose 6-phosphate-enzyme complex, mass spectrometry [Nango 2004]; dimer (two subunits exist as a dimer in the asymmetric unit. The two active sites of the dimer are different. One contains a dephosphorylated compound derived from the inhibitor and the other includes the inhibitor without change) [Nango 2008]
Molecular weight in Niallia circulans: 20000 Da (1 * 40000, catalytic BtrC, + 1 * 20000, noncatalytic BtrC2, SDS-PAGE) [Tamegai 2010]; 40000 Da (1 * 40000, catalytic BtrC, + 1 * 20000, noncatalytic BtrC2, SDS-PAGE) [Tamegai 2010]; 23000 Da (1 * 42000, BtrC, + 1 * 23000, BtrC2, recombinant enzyme, SDS-PAGE, 1 * 40746, BtrC, sequence calculation) [Kudo 1999a]; 40746 Da (1 * 42000, BtrC, + 1 * 23000, BtrC2, recombinant enzyme, SDS-PAGE, 1 * 40746, BtrC, sequence calculation) [Kudo 1999a]; 42000 Da (1 * 42000, BtrC, + 1 * 23000, BtrC2, recombinant enzyme, SDS-PAGE, 1 * 40746, BtrC, sequence calculation) [Kudo 1999a]; 77000 Da (gel filtration, recombinant enzyme) [Kudo 1999a]; 23000 Da (1 * 42000 + 1 * 23000, SDS-PAGE) [Kudo 1999b]; 42000 Da (1 * 42000 + 1 * 23000, SDS-PAGE) [Kudo 1999b]; 54000 Da (gel filtration) [Kudo 1999b]; 65000 Da (native PAGE) [Kudo 1999b]; 40608 Da (x * 40608, mass spectrometry, x * 40768, DL-carbaglucose 6-phosphate-enzyme complex, mass spectrometry) [Nango 2004]; 40768 Da (x * 40608, mass spectrometry, x * 40768, DL-carbaglucose 6-phosphate-enzyme complex, mass spectrometry) [Nango 2004]
pH optimum in Niallia circulans: 7.7 (assay at) [Huang 2005, Hirayama 2007, Tamegai 2002, Nango 2004]; 7.5-8.5 [Kudo 1999a, Kudo 1999b]
Temperature optimum in Niallia circulans: 46 °C (assay at) [Huang 2005, Nango 2004]; 37 °C (assay at) [Hirayama 2007, Iwase 1998]; 35 °C (assay at) [Tamegai 2002]; 37 assay at [Kudo 1997]; 55 °C [Kudo 1999a]; 46 °C [Kudo 1999b]
Thermal stability in Niallia circulans: 50 °C (purified enzyme, pH 7.5-8.5, rapid loss of activity above) [Kudo 1999a]
Storage in Niallia circulans: 4°C- -75°C, purified recombinant enzyme, in 50 mM Tris-HCl buffer with 0.2 mM Co2+, loss of 60% activity within 10 days [Kudo 1999a]; -75°C, purified enzyme, in Tris-HCl, pH 7.7, and 0.14 M NaCl, completely stable for 6 months [Kudo 1999b]
Crystal structure in Niallia circulans: purified recombinant enzyme, hanging drop vapour diffusion method, mixing of 0.002 ml pf 4.2 mg/ml protein in 5 mM Tris-HCl, pH 7.7, and 0.2 mM CoCl2, with 0.002 ml of reservoir solution containing 40% w/v PEG 4000, 200 mM Li2SO4, and 100 mM Tris-HCl, pH 8.6, equilibration against 1 ml of reservoir solution, 4°C, X-ray diffraction structure determination and analysis at 2.3 A resolution [Nango 2005]; purified free enzyme and enzyme in complex with substrate analogue inhibitor carbaglucose 6-phosphate, and with NAD+, and Co2+, hanging drop vapour diffusion method, mixing of 0.002 ml pf 4.2 mg/ml protein in 5 mM Tris-HCl, pH 7.7, and 0.2 mM CoCl2, with 0.002 ml of reservoir solution containing 40% w/v PEG 4000, 200 mM Li2SO4, and 100 mM Tris-HCl, pH 8.6, equilibration against 1 ml of reservoir solution, addition of 1 mM Co2+ and 1 mM inhibitor, 4°C, X-ray diffraction structure determination and analysis at 2.15-2.3 A resoltuion, heavy atom derivatization [Nango 2008]
Cloning in Niallia circulans: gene btrC, recombinant expression [Nango 2005]; genes btrC and btrC2, co-overexpression in Escherichia coli strain JM109 [Tamegai 2002]; complementation of a btrC2 disruption mutant by expression of wild-type btrC2 from plasmid pHB201 in Bacillus circulans [Tamegai 2010]; gene btrC, DNA and amino acid sequence determination and analysis, cloning in Escherichia coli strain JM 105, functional expression in Escherichia coli strain BL21(DE3) [Kudo 1999a]; gene DOIS, expression in Escherichia coli strain GI724 from plasmid pGA-btrC [Kogure 2007]; gene btrC, expression in Escherichia coli [Nango 2004]; gene btrC, functional recombinant expression in Synechococcus elongatus strain PCC 7942 [Watanabe 2018]; gene brtC, functional recombinant expression in Bacillus subtilis strain BSDOI-2, and functional recombinant expression from codo-optimzed gene in Streptomyces tenebrarius [Lim 2018]
Purification in Niallia circulans: recombinant enzyme by gel filtration, ultracentrifugation, and hydrophobic interaction chromatography [Nango 2005]; recombinant BtrC2 from Escherichia coli strain JM109 by ammonium sulfate fractionation, anion exchange chromatography, ultrafiltration, and gel filtration [Tamegai 2002]; native enzyme by ammonium sulfate fractionation, dialysis and two different steps of anion exchange chromatography [Kudo 1997]; recombinant BtrC 6.0fold from Escherichia coli strain BL21(DE3) [Kudo 1999a]; native enzyme 148fold by ammonium sulfate fractionation, anion exchange and affinity chromatography, and gel filtration, followed by another different step of anion exchange chromatography [Kudo 1999b]; recombinant BtrC from Escherichia coli by gel filtration and hydrophobic interaction chromatography [Nango 2004]
Application in Niallia circulans: industry (the enzyme converts the sustainable source glucose 6-phosphate to the carbocycle 2-deoxy-scylla-inosose, which easily aromatizes to yield catechol) [Tamegai 2010]
Names used in Niallia circulans: btrC [Nango 2005, Huang 2005, Hirayama 2007, Nango 2004, Nango 2008, Watanabe 2018, Lim 2018]; DOIS [Nango 2005, Huang 2005, Iwase 1998, Nango 2003, Kogure 2007, Nango 2004, Nango 2008, Watanabe 2018]; DOI synthase [Hirayama 2007, Tamegai 2002, Tamegai 2010, Nango 2003, Kudo 1997, Kudo 1999a, Kudo 1999b, Watanabe 2018, Lim 2018]; BtrC2 [Tamegai 2002]
pH Optimum in Niallia circulans: 7.5 assay at [Kudo 1997]

Protein in Niallia circulans SANK72073: btrC (Q9S5E2) (gene btrC) [Nango 2005, Kogure 2007, Nango 2004, Nango 2008]; btrC (Q9S5E2) [Iwase 1998]; btrC (Q9S5E2) (genes btrC and btrC2, the latter encoding the 20 kDa enzyme subunit) [Tamegai 2002]; btrC (Q9S5E2) (genes btrC and btrC2) [Tamegai 2010]; btrC (Q9S5E2) (gene btrC, a butirosin producing strain) [Kudo 1997, Kudo 1999a]; btrC (Q9S5E2) (a butirosin producing strain) [Kudo 1999b]
Natural substrates and products in Niallia circulans SANK72073: D-glucose 6-phosphate -> 2-deoxy-L-scyllo-inosose + phosphate (carbocycle formation) [Iwase 1998]; the hydroxy group at C-4 is essential for enzyme activity, while the hydroxy groups at C-2 and C-3 are significant for efficial transformation of natural glucose 6-phosphate, but not essential for the reaction catalysis at the active site of enzyme, no activity with 4-deoxy-glucose 6-phosphate, substrate specificity, overview [Iwase 1998]; D-glucose 6-phosphate -> 2-deoxy-L-scyllo-inosose + phosphate [Tamegai 2002, Tamegai 2010, Kogure 2007, Nango 2004]; D-glucose 6-phosphate; comment, then products: intramolecular carbocyclization, mechanism, overview 2-deoxy-L-scyllo-inosose + phosphate [Kudo 1997]; D-glucose 6-phosphate -> 2-deoxy-L-scyllo-inosose + phosphate (intramolecular carbocyclization, multistep process) [Kudo 1999a]; D-glucose 6-phosphate -> 2-deoxy-L-scyllo-inosose + phosphate (intramolecular carbocyclization) [Kudo 1999b]; D-glucose 6-phosphate -> 2-deoxy-L-scyllo-inosose + phosphate (multistep reaction) [Nango 2008]
Substrates and products in Niallia circulans SANK72073: 2-deoxy-D-glucose 6-phosphate -> 2,5-dideoxy-L-scyllo-inosose + phosphate (low activity) [Iwase 1998]; 3-deoxy-D-glucose 6-phosphate -> 2,4-dideoxy-L-scyllo-inosose + phosphate (low activity) [Iwase 1998]; substrate specificity of 2-deoxy-scyllo-inosose synthase towards deoxyglucose 6-phosphates and proposed mechanism [Iwase 1998]; D-glucose 6-phosphate intramolecular carbocyclization, mechanism, overview; products: 2-deoxy-L-scyllo-inosose + phosphate [Kudo 1997]; D-glucose 6-phosphate intramolecular carbocyclization, hydride abstraction and returning appeared to take place within the same glucose molecule; products: 2-deoxy-L-scyllo-inosose + phosphate product identification by GC-MS analysis [Kudo 1997]

Protein in Streptomyces lividans: gene kanA, encoded in the kanamycin gene cluster, no activity in strain TK24 [Thuy 2005]
Natural substrates and products in Streptomyces lividans: D-glucose 6-phosphate -> 2-deoxy-L-scyllo-inosose + phosphate [Thuy 2005]
Cofactors in Streptomyces lividans: NAD+ (required) [Thuy 2005]
Metals and ions in Streptomyces lividans: Co2+ (required) [Thuy 2005]
Source tissue in Streptomyces lividans: mycelium [Thuy 2005]
Subunits in Streptomyces lividans: x * 45000, SDS-PAGE [Thuy 2005]
Molecular weight in Streptomyces lividans: 45000 Da (x * 45000, SDS-PAGE) [Thuy 2005]
pH optimum in Streptomyces lividans: 7.5 (assay at) [Thuy 2005]
Temperature optimum in Streptomyces lividans: 40 °C (assay at) [Thuy 2005]
Thermal stability in Streptomyces lividans: 80 °C (crude enzyme, 5 min, inactivation) [Thuy 2005]
Cloning in Streptomyces lividans: gene kanA, expression in Escherichia coli strains XL1-Blue MRF and BL21 (DE3), in the latter as His6-tagged protein, using plasmid pIBR25, formation of insoluble KanA, expression in Streptomyces lividans strain TK24 using pIBR25 with a MCS is successful [Thuy 2005]
Names used in Streptomyces lividans: DOI synthase [Thuy 2005]; KanA [Thuy 2005]

Protein in Streptomyces fradiae: gene btrC, a neomycin producing strain [Kudo 1999a]
Reaction and mechanism in Streptomyces fradiae: D-glucose 6-phosphate = 2-deoxy-L-scyllo-inosose + phosphate (reaction mechanism, overview) [Kudo 1999a]
Natural substrates and products in Streptomyces fradiae: D-glucose 6-phosphate -> 2-deoxy-L-scyllo-inosose + phosphate (intramolecular carbocyclization, multistep process) [Kudo 1999a]
Cofactors in Streptomyces fradiae: NAD+ (required, cycling via NADH in the multistep reaction process from D-glucose 6-phosphate to 2-deoxy-L-scyllo-inosose, overview) [Kudo 1999a]
Metals and ions in Streptomyces fradiae: Co2+ (required) [Kudo 1999a]
Function in Streptomyces fradiae: metabolism (the enzyme is involved in the biosynthesis of another major group of classical aminocyclitol antibiotics which contain the 2-deoxystreptamine (DOS) moiety such as neomycin, kanamycin, tobramycin, gentamicin, sisomicin, butirosin, or ribostamycin) [Kudo 1999a]; physiological function (the DOI synthase reaction is a crucial starter step for the biosynthetic pathway of DOS-containing aminocyclitol antibiotics. The DOI synthase catalyzes the intramolecular carbocyclization of D-glucose 6-phosphate into the first non-aminogenous cyclitol 2-deoxy-L-scyllo-inosose, DOI) [Kudo 1999a]
pH optimum in Streptomyces fradiae: 7.7 (assay at) [Kudo 1999a]
Temperature optimum in Streptomyces fradiae: 46 °C (assay at) [Kudo 1999a]
Cloning in Streptomyces fradiae: gene btrC, DNA and amino acid sequence determination and analysis, cloning in Escherichia coli strain JM 105, expression in Escherichia coli strain BL21(DE3) [Kudo 1999a]
Names used in Streptomyces fradiae: btrC [Kudo 1999a]; DOI synthase [Kudo 1999a]

References:
[Nango 2005] Nango, E.; Kumasaka, T.; Sato, T.; Tanaka, N.; Kakinuma, K.; Eguchi, T. Crystallization and X-ray analysis of 2-deoxy-scyllo-inosose synthase, the key enzyme in the biosynthesis of 2-deoxystreptamine-containing aminoglycoside antibiotics (2005), Acta Crystallogr. Sect. F, 61, 709-711.
[Huang 2005] Huang, Z.; Kakinuma, K.; Eguchi, T. Stereospecificity of hydride transfer in NAD+-catalyzed 2-deoxy-scyllo-inosose synthase, the key enzyme in the biosynthesis of 2-deoxystreptamine-containing aminocyclitol antibiotics (2005), Bioorg. Chem., 33, 82-89.
[Hirayama 2007] Hirayama, T.; Kudo, F.; Huang, Z.; Eguchi, T. Role of glutamate 243 in the active site of 2-deoxy-scyllo-inosose synthase from Bacillus circulans (2007), Bioorg. Med. Chem., 15, 418-423.
[Iwase 1998] Iwase, N.; Kudo, F.; Yamauchi, N.; Kakinuma, K. Substrate specificity of 2-deoxy-scyllo-inosose synthase, the starter enzyme for 2-deoxystreptamine biosynthesis, toward deoxyglucose-6-phosphates and proposed mechanism (1998), Biosci. Biotechnol. Biochem., 62, 2396-2407.
[Tamegai 2002] Tamegai, H.; Nango, E.; Koike-Takeshita, A.; Kudo, F.; Kakinuma, K. Significance of the 20-kDa subunit of heterodimeric 2-deoxy-scyllo-inosose synthase for the biosynthesis of butirosin antibiotics in Bacillus circulans (2002), Biosci. Biotechnol. Biochem., 66, 1538-1545.
[Tamegai 2010] Tamegai, H.; Sawada, H.; Nango, E.; Aoki, R.; Hirakawa, H.; Iino, T.; Eguchi, T. Roles of a 20 kDa protein associated with a carbocycle-forming enzyme involved in aminoglycoside biosynthesis in primary and secondary metabolism (2010), Biosci. Biotechnol. Biochem., 74, 1215-1219.
[Thuy 2005] Thuy, M.L.; Kharel, M.K.; Lamichhane, R.; Lee, H.C.; Suh, J.W.; Liou, K.; Sohng, J.K. Expression of 2-deoxy-scyllo-inosose synthase (kanA) from kanamycin gene cluster in Streptomyces lividans (2005), Biotechnol. Lett., 27, 465-470.
[Nango 2003] Nango, E.; Kudo, F.; Eguchi, T.; Kakinuma, K. Reaction stereochemistry of 2-deoxy-scyllo-inosose synthase, the key enzyme in the biosynthesis of 2-deoxystreptamine (2003), Chem. Lett., 32, 438-439.
[Kudo 1997] Kudo, F.; Yamauchi, N.; Suzuki, R.; Kakinuma, K. Kinetic isotope effect and reaction mechanism of 2-deoxy-scyllo-inosose synthase derived from butirosin-producing Bacillus circulans (1997), J. Antibiot., 50, 424-428.
[Kudo 1999a] Kudo, F.; Tamegai, H.; Fujiwara, T.; Tagami, U.; Hirayama, K.; Kakinuma, K. Molecular cloning of the gene for the key carbocycle-forming enzyme in the biosynthesis of 2-deoxystreptamine-containing aminocyclitol antibiotics and its comparison with dehydroquinate synthase (1999), J. Antibiot., 52, 559-571.
[Kudo 1999b] Kudo, F.; Hosomi, Y.; Tamegai, H.; Kakinuma, K. Purification and characterization of 2-deoxy-scyllo-inosose synthase derived from Bacillus circulans. A crucial carbocyclization enzyme in the biosynthesis of 2-deoxystreptamine-containing aminoglycoside antibiotics (1999), J. Antibiot., 52, 81-88.
[Kogure 2007] Kogure, T.; Wakisaka, N.; Takaku, H.; Takagi, M. Efficient production of 2-deoxy-scyllo-inosose from D-glucose by metabolically engineered recombinant Escherichia coli (2007), J. Biotechnol., 129, 502-509.
[Nango 2004] Nango, E.; Eguchi, T.; Kakinuma, K. Active site mapping of 2-deoxy-scyllo-inosose synthase, the key starter enzyme for the biosynthesis of 2-deoxystreptamine. Mechanism-based inhibition and identification of lysine-141 as the entrapped nucleophile (2004), J. Org. Chem., 69, 593-600.
[Nango 2008] Nango, E.; Kumasaka, T.; Hirayama, T.; Tanaka, N.; Eguchi, T. Structure of 2-deoxy-scyllo-inosose synthase, a key enzyme in the biosynthesis of 2-deoxystreptamine-containing aminoglycoside antibiotics, in complex with a mechanism-based inhibitor and NAD+ (2008), Proteins, 70, 517-527.
[Watanabe 2018] Watanabe, S.; Ozawa, H.; Kato, H.; Nimura-Matsune, K.; Hirayama, T.; Kudo, F.; Eguchi, T.; Kakinuma, K.; Yoshikawa, H. Carbon-free production of 2-deoxy-scyllo-inosose (DOI) in cyanobacterium Synechococcus elongatus PCC 7942 (2018), Biosci. Biotechnol. Biochem., 82, 161-165 .
[Lim 2018] Lim, J.H.; Hwang, H.H.; Lee, N.J.; Lee, J.W.; Seo, E.G.; Son, H.B.; Kim, H.J.; Yoon, Y.J.; Park, J.W. Enhanced biosynthesis of 2-deoxy-scyllo-inosose in metabolically engineered Bacillus subtilis recombinants (2018), Front. Microbiol., 9, 2333 .